Relations of Homo sapiens NUDT12 in Recon X, through Pathway Commons
These relations were computed from reaction records, so a cited paper may support only one of the underlying steps.

NUDT12 catalyses a step that follows the step catalysed by AACS [PMID 3741411, 6884990, 10884298, 12239217, 12543708, 12623130 and 1 more]; AANAT [PMID 3741411, 6884990, 8661026, 10884298, 12239217, 12543708 and 1 more]; ACAT2 [PMID 3741411, 6884990, 10884298, 12239217, 12543708, 15026425]; ACOT12 [PMID 3741411, 6109001, 6884990, 10884298, 12239217, 12543708 and 3 more]; ACOT6 [PMID 3741411, 6884990, 9153233, 10092594, 10578051, 10817395 and 10 more]; ACP2 [PMID 3741411, 6884990, 10884298, 12239217, 12543708, 15026425]; ACP3 [PMID 3741411, 6884990, 10884298, 12239217, 12543708, 15026425]; ACP5 [PMID 3741411, 6884990, 10884298, 12239217, 12543708, 15026425]; ACP6 [PMID 3741411, 6884990, 10884298, 12239217, 12543708, 15026425]; ACSL1 [PMID 3741411, 6884990, 10884298, 12239217, 12543708, 15026425 and 1 more]; ACSL3 [PMID 3741411, 6884990, 10884298, 12239217, 12543708, 15026425 and 1 more]; ACSL4 [PMID 3741411, 6884990, 10884298, 12239217, 12543708, 15026425 and 1 more]; AGPAT1 [PMID 3741411, 6884990, 10884298, 12239217, 12543708, 15026425]; AGPAT2 [PMID 3741411, 6884990, 10884298, 12239217, 12543708, 15026425]; AGPAT4 [PMID 3741411, 6884990, 10884298, 12239217, 12543708, 15026425]; AGPAT5 [PMID 3741411, 6884990, 10884298, 12239217, 12543708, 15026425]; ALDH1A3 [PMID 3741411, 6884990, 10884298, 12239217, 12543708, 12810727 and 1 more]; ALDH3A1 [PMID 3741411, 6884990, 10884298, 12239217, 12543708, 12810727 and 1 more]; ALDH3B1 [PMID 3741411, 6884990, 10884298, 12239217, 12543708, 12810727 and 1 more]; ALDH3B2 [PMID 3741411, 6884990, 10884298, 12239217, 12543708, 12810727 and 1 more]; ALPG [PMID 3741411, 6884990, 10884298, 12239217, 12543708, 15026425]; ALPI [PMID 3741411, 6884990, 10884298, 12239217, 12543708, 15026425]; ALPL [PMID 3741411, 6884990, 10884298, 12239217, 12543708, 15026425]; ALPP [PMID 3741411, 6884990, 10884298, 12239217, 12543708, 15026425]; ANPEP [PMID 3741411, 6884990, 10884298, 12239217, 12543708, 12675513 and 1 more].
NUDT12 catalyses a step that follows the step catalysed by BAAT [PMID 3741411, 6884990, 9153233, 10092594, 10578051, 10817395 and 11 more]; CHAT [PMID 3741411, 6884990, 10861222, 10884298, 12239217, 12543708 and 1 more]; CNDP1 [PMID 3741411, 4919261, 6884990, 6993048, 10884298, 12239217 and 4 more]; CNDP2 [PMID 964683, 3741411, 4074331, 4919261, 6884990, 6993048 and 6 more]; COASY [PMID 3741411, 6884990, 10884298, 12239217, 12543708, 15026425]; CPT1A [PMID 44, 1988962, 3741411, 3955080, 6884990, 7551818 and 36 more]; CPT1B [PMID 44, 1988962, 3741411, 3955080, 6884990, 7551818 and 36 more]; CPT1C [PMID 44, 1988962, 3741411, 3955080, 6884990, 7551818 and 36 more]; CPT2 [PMID 44, 1988962, 3741411, 3955080, 6884990, 7551818 and 36 more]; DGAT1 [PMID 3741411, 6884990, 10884298, 11481335, 12239217, 12543708 and 1 more]; DGAT2 [PMID 3741411, 6884990, 10884298, 11481335, 12239217, 12543708 and 1 more]; DPEP1 [PMID 964683, 3741411, 4074331, 6884990, 10884298, 12239217 and 2 more]; ELOVL4 [PMID 3741411, 6884990, 10884298, 11138005, 12239217, 12543708 and 2 more]; FASN [PMID 2669958, 3741411, 6884990, 10884298, 11756679, 12239217 and 3 more]; GATM [PMID 3741411, 6884990, 8547310, 10884298, 12239217, 12543708 and 1 more]; GNPAT [PMID 3741411, 6884990, 9459311, 10884298, 12239217, 12543708 and 1 more]; GNPNAT1 [PMID 3741411, 6884990, 10884298, 12239217, 12543708, 15026425]; GPAT4 [PMID 3741411, 6884990, 10884298, 12239217, 12543708, 15026425]; GPD2 [PMID 1924964, 2009071, 2884217, 3741411, 6884990, 7341659 and 5 more]; HACD1 [PMID 3741411, 6884990, 8602861, 8661012, 10395894, 10721716 and 5 more]; HACD2 [PMID 3741411, 6884990, 8602861, 8661012, 10395894, 10721716 and 5 more]; HIBCH [PMID 3741411, 6884990, 8824301, 10884298, 12239217, 12543708 and 1 more]; HMGCR [PMID 3741411, 6833883, 6884990, 10884298, 12239217, 12543708 and 3 more]; HMGCS1 [PMID 1358203, 3741411, 6884990, 10884298, 12239217, 12543708 and 1 more]; HMGCS2 [PMID 1358203, 3741411, 6884990, 10884298, 12239217, 12543708 and 1 more].
NUDT12 catalyses a step that follows the step catalysed by IDH1 [PMID 1735445, 1988962, 2355017, 3741411, 6361812, 6884990 and 5 more]; IDH2 [PMID 1735445, 1988962, 2355017, 3741411, 6361812, 6884990 and 5 more]; LAP3 [PMID 3741411, 6884990, 10884298, 12239217, 12543708, 12675513 and 1 more]; LEFTY1 [PMID 438652, 3741411, 6173037, 6884990, 10749848, 10884298 and 3 more]; MOGAT1 [PMID 3741411, 6884990, 10884298, 12239217, 12543708, 15026425]; MOGAT2 [PMID 3741411, 6884990, 10884298, 12239217, 12543708, 15026425]; PEPD [PMID 2317925, 3741411, 6884990, 10884298, 12239217, 12543708 and 4 more]; PIGW [PMID 3741411, 6884990, 10884298, 12239217, 12543708, 14517336 and 1 more]; PYCR1 [PMID 438652, 3741411, 6173037, 6884990, 10749848, 10884298 and 3 more]; PYCR2 [PMID 438652, 3741411, 6173037, 6884990, 10749848, 10884298 and 3 more]; PYCR3 [PMID 438652, 3741411, 6173037, 6884990, 10749848, 10884298 and 3 more]; SAT1 [PMID 3741411, 6884990, 10884298, 12239217, 12543708, 12803540 and 1 more]; SAT2 [PMID 3741411, 6884990, 10884298, 12239217, 12543708, 12803540 and 1 more]; SHMT1 [PMID 627563, 3741411, 6884990, 8505317, 8611185, 9038835 and 4 more]; SLC10A2 [PMID 3741411, 6884990, 7592981, 8132774, 9109432, 10884298 and 5 more]; SLC25A16 [PMID 3741411, 6884990, 10884298, 12239217, 12543708, 14598172 and 1 more]; SLC27A2 [PMID 3741411, 6884990, 10198260, 10884298, 12239217, 12543708 and 2 more]; SLC33A1 [PMID 3741411, 6884990, 10884298, 12239217, 12543708, 15026425]; SLC36A1 [PMID 3741411, 6884990, 10884298, 11390972, 11959859, 12239217 and 2 more]; SLC38A1 [PMID 3741411, 6884990, 10747860, 10884298, 10891391, 10930503 and 6 more]; SLC38A2 [PMID 3741411, 6884990, 10747860, 10884298, 10891391, 10930503 and 6 more]; SLC38A4 [PMID 3741411, 6884990, 10747860, 10884298, 10891391, 10930503 and 6 more]; SLC38A5 [PMID 3741411, 6884990, 10884298, 12239217, 12543708, 12845534 and 2 more]; SLC3A2 [PMID 3741411, 6884990, 10734121, 10863037, 10884298, 12239217 and 3 more]; SLC6A14 [PMID 3741411, 6884990, 10747860, 10884298, 10891391, 10930503 and 6 more].
NUDT12 catalyses a step that follows the step catalysed by SLC6A5 [PMID 3741411, 6884990, 10884298, 12239217, 12543708, 12719981 and 1 more]; SLC7A10 [PMID 3741411, 6884990, 10734121, 10863037, 10884298, 12239217 and 3 more]; SLC7A5 [PMID 3741411, 6884990, 10884298, 12239217, 12543708, 14770309 and 2 more]; SLC7A6 [PMID 3741411, 6884990, 10884298, 12239217, 12543708, 14770309 and 2 more]; SLC7A8 [PMID 3741411, 6884990, 10734121, 10863037, 10884298, 12239217 and 3 more]; SLC7A9 [PMID 3741411, 6884990, 10884298, 11076394, 11076396, 12239217 and 3 more]; SLCO1A2 [PMID 3741411, 6884990, 9007731, 9334206, 10884298, 12239217 and 3 more]; SLCO1B1 [PMID 3741411, 6884990, 9007731, 9334206, 10884298, 12239217 and 3 more]; SOAT1 [PMID 3741411, 6884990, 8407899, 10884298, 12239217, 12543708 and 2 more]; SOAT2 [PMID 3741411, 6884990, 10884298, 12239217, 12543708, 15026425]; SPTLC1 [PMID 3741411, 6884990, 10884298, 12239217, 12543708, 15026425]; SPTLC2 [PMID 3741411, 6884990, 10884298, 12239217, 12543708, 15026425]; TPP1 [PMID 3293467, 3741411, 4778946, 6746633, 6884990, 7171621 and 4 more].
NUDT12 catalyses a step that precedes the step catalysed by AACS [PMID 3741411, 6884990, 10843999, 10884298, 12239217, 12543708 and 2 more]; ABCB11 [PMID 3741411, 6884990, 9738950, 9806540, 9813153, 10884298 and 3 more]; ACAT2 [PMID 3741411, 6884990, 10884298, 12239217, 12543708, 15026425]; ACLY [PMID 2295639, 3741411, 6884990, 10884298, 12239217, 12543708 and 1 more]; ACOT12 [PMID 238571, 2901103, 3741411, 6884990, 10843999, 10884298 and 4 more]; ACOT6 [PMID 3741411, 6884990, 9153233, 10092594, 10578051, 10817395 and 10 more]; ACP2 [PMID 3741411, 6884990, 10884298, 12239217, 12543708, 15026425]; ACP3 [PMID 3741411, 6884990, 10884298, 12239217, 12543708, 15026425]; ACP5 [PMID 3741411, 6884990, 10884298, 12239217, 12543708, 15026425]; ACP6 [PMID 3741411, 6884990, 10884298, 12239217, 12543708, 15026425]; ACSBG2 [PMID 3741411, 6884990, 10884298, 12239217, 12543708, 15026425 and 2 more]; ACSL1 [PMID 1531127, 3741411, 6884990, 10884298, 12239217, 12543708 and 2 more]; ACSL3 [PMID 1531127, 3741411, 6884990, 10884298, 12239217, 12543708 and 2 more]; ACSL4 [PMID 3741411, 6884990, 10884298, 12239217, 12543708, 15026425 and 1 more]; ACSL5 [PMID 1531127, 3741411, 6884990, 10884298, 12239217, 12543708 and 1 more]; ACSS2 [PMID 3741411, 6884990, 10843999, 10884298, 12239217, 12543708 and 2 more]; ALDH1A3 [PMID 3741411, 6884990, 10884298, 12239217, 12543708, 12810727 and 1 more]; ALDH3A1 [PMID 3741411, 6884990, 10884298, 12239217, 12543708, 12810727 and 1 more]; ALDH3B1 [PMID 3741411, 6884990, 10884298, 12239217, 12543708, 12810727 and 1 more]; ALDH3B2 [PMID 3741411, 6884990, 10884298, 12239217, 12543708, 12810727 and 1 more]; ALPG [PMID 3741411, 6884990, 10884298, 12239217, 12543708, 15026425]; ALPI [PMID 3741411, 6884990, 10884298, 12239217, 12543708, 15026425]; ALPL [PMID 3741411, 6884990, 10884298, 12239217, 12543708, 15026425]; ALPP [PMID 3741411, 6884990, 10884298, 12239217, 12543708, 15026425]; BAAT [PMID 3741411, 6884990, 9153233, 10092594, 10578051, 10817395 and 11 more].
NUDT12 catalyses a step that precedes the step catalysed by CHAT [PMID 3741411, 6884990, 10861222, 10884298, 12239217, 12543708 and 1 more]; CNDP1 [PMID 3741411, 4919261, 6884990, 6993048, 10884298, 12239217 and 4 more]; CNDP2 [PMID 964683, 3741411, 4074331, 4919261, 6884990, 6993048 and 6 more]; CPT1A [PMID 44, 3741411, 3955080, 6884990, 7551818, 7977144 and 34 more]; CPT1B [PMID 44, 3741411, 3955080, 6884990, 7551818, 7977144 and 34 more]; CPT1C [PMID 44, 3741411, 3955080, 6884990, 7551818, 7977144 and 34 more]; CPT2 [PMID 44, 3741411, 3955080, 6884990, 7551818, 7977144 and 34 more]; DPEP1 [PMID 964683, 3741411, 4074331, 6884990, 10884298, 12239217 and 2 more]; FASN [PMID 3741411, 6884990, 10884298, 11756679, 12239217, 12543708 and 2 more]; GATM [PMID 3741411, 6884990, 8547310, 10884298, 12239217, 12543708 and 1 more]; GLYCTK [PMID 3741411, 4561013, 6884990, 10884298, 12239217, 12543708 and 2 more]; GNMT [PMID 3741411, 6884990, 10843803, 10884298, 11810299, 12239217 and 2 more]; GPD2 [PMID 1924964, 2009071, 2884217, 3741411, 6884990, 7341659 and 5 more]; GSS [PMID 3741411, 6884990, 10884298, 12239217, 12543708, 15026425]; IDH1 [PMID 1735445, 1988962, 2355017, 3741411, 6361812, 6884990 and 5 more]; IDH2 [PMID 1735445, 1988962, 2355017, 3741411, 6361812, 6884990 and 5 more]; LEFTY1 [PMID 438652, 3741411, 6173037, 6884990, 10749848, 10884298 and 3 more]; PEPD [PMID 2317925, 3741411, 6884990, 10884298, 12239217, 12543708 and 4 more]; PYCR1 [PMID 438652, 3741411, 6173037, 6884990, 10749848, 10884298 and 3 more]; PYCR2 [PMID 438652, 3741411, 6173037, 6884990, 10749848, 10884298 and 3 more]; PYCR3 [PMID 438652, 3741411, 6173037, 6884990, 10749848, 10884298 and 3 more]; SHMT1 [PMID 3741411, 6884990, 8505317, 8611185, 9038835, 10884298 and 3 more]; SLC25A16 [PMID 3741411, 6884990, 10884298, 12239217, 12543708, 14598172 and 1 more]; SLC27A2 [PMID 3741411, 6884990, 10884298, 11591435, 12239217, 12543708 and 5 more]; SLC27A3 [PMID 3741411, 6884990, 10884298, 12239217, 12543708, 15026425 and 4 more].
NUDT12 catalyses a step that precedes the step catalysed by SLC27A4 [PMID 9, 2009, 3741411, 6884990, 10518211, 10884298 and 9 more]; SLC27A5 [PMID 3741411, 6884990, 10884298, 12239217, 12543708, 15026425 and 4 more]; SLC27A6 [PMID 3741411, 6884990, 10884298, 12239217, 12543708, 15026425 and 4 more]; SLC32A1 [PMID 3741411, 6884990, 10884298, 12239217, 12543708, 12750892 and 2 more]; SLC36A1 [PMID 3741411, 6884990, 10884298, 11390972, 11959859, 12239217 and 2 more]; SLC38A5 [PMID 3741411, 6884990, 10884298, 12239217, 12543708, 12845534 and 2 more]; SLC3A2 [PMID 3741411, 6884990, 10734121, 10863037, 10884298, 12239217 and 3 more]; SLC6A5 [PMID 3741411, 6884990, 10884298, 12239217, 12543708, 12719981 and 1 more]; SLC7A10 [PMID 3741411, 6884990, 10734121, 10863037, 10884298, 12239217 and 3 more]; SLC7A5 [PMID 3741411, 6884990, 10884298, 12239217, 12543708, 14770309 and 2 more]; SLC7A6 [PMID 3741411, 6884990, 10884298, 12239217, 12543708, 14770309 and 2 more]; SLC7A8 [PMID 3741411, 6884990, 10734121, 10863037, 10884298, 12239217 and 3 more]; SLC7A9 [PMID 3741411, 6884990, 10884298, 11076394, 11076396, 12239217 and 3 more]; SLCO1A2 [PMID 3741411, 6884990, 9007731, 9334206, 10884298, 12239217 and 3 more]; SLCO1B1 [PMID 3741411, 6884990, 9007731, 9334206, 10884298, 12239217 and 3 more]; TPP1 [PMID 3293467, 3741411, 4778946, 6746633, 6884990, 7171621 and 4 more].
NUDT12 controls consumption of choloyl-CoA(4-) [PMID 3741411, 6884990, 10884298, 12239217, 12543708, 15026425]; coenzyme A(4-) [PMID 3741411, 6884990, 10884298, 12239217, 12543708, 15026425]; glycine [PMID 3741411, 6884990, 10884298, 12239217, 12543708, 15026425]; glycocholate [PMID 3741411, 6884990, 10884298, 12239217, 12543708, 15026425].
NUDT12 controls production of choloyl-CoA(4-) [PMID 3741411, 6884990, 10884298, 12239217, 12543708, 15026425]; coenzyme A(4-) [PMID 3741411, 6884990, 10884298, 12239217, 12543708, 15026425]; glycine [PMID 3741411, 6884990, 10884298, 12239217, 12543708, 15026425]; glycocholate [PMID 3741411, 6884990, 10884298, 12239217, 12543708, 15026425].